MLPH: pathway-derived functional interactions
Reactome functional interaction network. Organism: Homo sapiens.

- MLPH is functionally linked, without direction, to [same complex, shared input] MYO5A, RAB27A, SYTL2.